SELENBP1
Organism: Homo sapiens
Identifier: Q13228
Protein name: Methanethiol oxidase

Regulation collected from pathway and interaction resources:
1. FOXP3 (Forkhead box protein P3) regulates transcription of SELENBP1 [HTRIdb; PMID 20554955]
2. Binding partners, no direction known: LRIF1 [HPRD, SPIKE; PMID 16169070]; MED31 [HPRD, Lit-BM-17, SPIKE; PMID 16169070, 21900206]; POLDIP2 [HPRD, SPIKE; PMID 16169070]; RPA1 [HPRD, SPIKE; PMID 16169070]; TRIP13 [HPRD, HuRI, IntAct, SPIKE; PMID 16189514, 29892012, 31515488, 32296183]; USP33 [IntAct, Lit-BM-17; PMID 19118533]

Intercellular roles and location: ecm, extracellular, intracellular